A biochemical reaction

Equation:
L-Arabinose <=> L-Ribulose

Compounds:
- L-Arabinose (C00259, C5H10O5)
- L-Ribulose (C00508, C5H10O5)

Substrate-product pairs:
- L-Arabinose / L-Ribulose (RC00516)

Pathways:
- Pentose and glucuronate interconversions (map00040)
- Metabolic pathways (map01100)

Name of this reaction: L-arabinose aldose-ketose-isomerase
KEGG reaction R01761

Enzymes:
- L-arabinose isomerase (EC 5.3.1.4)

Orthologs:
- L-arabinose isomerase (araA, K01804): E. coli araA

Cross-references:
- RHEA: 14824
